Organism: Escherichia coli K-12 MG1655
EC: 2.1.1.222, 2.1.1.64
General function: Involved in 2-polyprenyl-6-methoxy-1,4-benzoquinone methyltransferase activity
Specific function: S-adenosyl-L-methionine + 3- demethylubiquinone-9 = S-adenosyl-L-homocysteine + ubiquinone-9

Pathways
Secondary Metabolites: Ubiquinol biosynthesis (PW000981); Secondary Metabolites: Ubiquinol biosynthesis 2 (PW002036); Metabolic pathways (eco01100); Ubiquinone and other terpenoid-quinone biosynthesis (ec00130)

Reactions
2-Polyprenyl-6-hydroxyphenol + S-Adenosylmethionine <=> 2-Polyprenyl-6-methoxyphenol + S-Adenosylhomocysteine
2-Polyprenyl-3-methyl-5-hydroxy-6-methoxy-1,4-benzoquinone + S-Adenosylmethionine <=> Ubiquinone-1 + S-Adenosylhomocysteine
2-Octaprenyl-6-hydroxyphenol + S-adenosyl-L-methionine => Hydrogen ion + S-Adenosylhomocysteine + 2-methoxy-6-(all-trans-octaprenyl)phenol
3-demethylubiquinol-8 + S-adenosyl-L-methionine => Hydrogen ion + S-Adenosylhomocysteine + Ubiquinol 8 + Ubiquinol-8
2-octaprenyl-3-methyl-5-hydroxy-6-methoxy-1,4-benzoquinone + S-adenosyl-L-methionine => S-Adenosylhomocysteine + Ubiquinol-8 + Hydrogen ion

Metabolites
2-methoxy-6-(all-trans-octaprenyl)phenol; 2-Octaprenyl-3-methyl-5-hydroxy-6-methoxy-1,4-benzoquinol; 2-Octaprenyl-6-hydroxyphenol; 2-Octaprenyl-6-methoxyphenol; 3-demethylubiquinol-8; Hydrogen ion; S-Adenosylhomocysteine; S-Adenosylmethionine; Ubiquinol-7; Ubiquinol-8; Ubiquinol-9; Ubiquinone-1; Ubiquinone-2; Ubiquinone-6; Ubiquinone-7; Ubiquinone-8; Ubiquinone-9

Gene Ontology
Function: 2-polyprenyl-6-methoxy-1,4-benzoquinone methyltransferase activity; C-methyltransferase activity; catalytic activity; methyltransferase activity; quinone cofactor methyltransferase activity; transferase activity; transferase activity, transferring one-carbon groups
Process: cellular metabolic process; coenzyme metabolic process; cofactor metabolic process; metabolic process; oxidoreduction coenzyme metabolic process; ubiquinone biosynthetic process; ubiquinone metabolic process

References
PMID 9278503, PMID 16738553, PMID 2834621, PMID 1479344, PMID 9205837

Protein: 3-demethylubiquinone-9 3-methyltransferase (ubiG, b2232, UniProt P17993); also called 3,4-dihydroxy-5-hexaprenylbenzoate methyltransferase, DHHB methyltransferase